PAM (PIK3/AKT/mTOR) Signaling in glia during aging may contribute to glioma pathology
PAM (PIK3/AKT/mTOR) signaling in glia: potential contributions to brain tumors in aging. Michael R. Duggan, et al. Aging (Albany NY). 2021 Jan 15;13(1):1510-1527. PMC7835031, F1

PAM (PIK3/AKT/mTOR) Signaling in glia during aging may contribute to glioma pathology. Astrocytes take up glucose, convert it to lactate (i.e. aerobic glycolysis) via lactate dehydrogenase (LDH) and transport it via monocarboxylate transporters (MCT) to neurons (i.e. Lactate Shuttle) where it serves as an energy substrate. These glia can alter their metabolism and also re-uptake glutamate in response to neuronal firing activity. Interestingly, the aerobic glycolysis in astrocytes is reminiscent of energy production in cancer cells, including gliomas. Furthermore, variation in metabolic activity and/or insulin stimulation in astrocytes corresponds with activation of PAM (PIK3/AKT/mTOR), a pathway linked to oncogenic processes in tumor cells (e.g. aberrant cell cycle progression, impaired autophagy, neuroinflammation). Thus, metabolic fluctuations in the central nervous system (CNS) during aging (e.g. insulin dysregulation, deficits in glucose utilization) may aberrantly potentiate PAM signaling in these glia, given their prominent role in metabolic homeostasis. In turn, this could contribute to pathogenic processes of gliomas and facilitate poor prognosis in elderly individuals. Created with Biorender.com.
